Pathway figure: Monoclonal antibody against the Wnt signaling inhibitor dickkopf-1 inhibits osteosarcoma metastasis in a preclinical model
Paper: A monoclonal antibody against the Wnt signaling inhibitor dickkopf-1 inhibits osteosarcoma metastasis in a preclinical model. Seth D. Goldstein, et al. Oncotarget. 2016 Apr 19;7(16):21114-21123. PMC5008272, F7
Possible Homo sapiens genes, matched automatically to the figure's text: DKK1, LRP5, APC, GSK3B
Possible Mus musculus genes, matched automatically to the figure's text: Dkk1, fd, Lrp5, Apc

Caption: On the left, DKK-1 blocks the formation of the LRP5/Fzd heterodimer, resulting in maintenance of the Axin/APC/GSK-3β/β-catenin complex, which mediates proteosomal degradation of β-catenin. In the absence of DKK-1, on the right, Wnt binds the LRP5/Fzd receptor, resulting in dissolution of the Axin/APC/GSK-3β/β-catenin complex, which allows β-catenin to translocate into the nucleus and initiate transcription of target genes.
